A KEGG ortholog group

[Pathways]
  NOD-like receptor signaling pathway (map04621)

Name of this ortholog: guanylate-binding protein 2
KEGG ortholog K20897
Symbol: GBP2

[Genes in model organisms]
  Homo sapiens (human): GBP2
  Mus musculus (house mouse): Gbp2b, Gbp2
  Rattus norvegicus (rat): Gbp2
